Nfe2 (MGI:MGI:97308)
Organism: Mus musculus
Type: Gene Ontology causal activity model

Annotated activities:
- Nfe2 has WW domain binding [GO_REF:0000008]
- Nfe2 acts causally upstream of or within positive regulation of peptidyl-lysine acetylation [PMID 21558372]
- Nfe2 acts causally upstream of or within cell-cell signaling [PMID 15005853]
- Nfe2 acts causally upstream of or within labyrinthine layer blood vessel development (results in development of extraembryonic vascular system) [PMID 21558372]
- Nfe2 acts causally upstream of or within regulation of gene expression (input Hba-a1) [PMID 11113182]
- Nfe2 acts causally upstream of or within negative regulation of cell population proliferation (occurs in erythroblast) [PMID 11113182]
- Nfe2 acts causally upstream of or within negative regulation of syncytium formation by plasma membrane fusion [PMID 21558372]
- Nfe2 acts causally upstream of or within negative regulation of bone mineralization [PMID 15005853]
- Nfe2 has protein binding; input Crebbp [PMID 21558372]
Other statements:
- Nfe2 (located in nucleus) [PMID 7995373]